Pathway figure: Tim‐3 exacerbates kidney ischaemia/reperfusion injury through the TLR‐4/NF‐KB signalling pathway and an NLR‐C4 inflammasome activation
Paper: Tim‐3 exacerbates kidney ischaemia/reperfusion injury through the TLR‐4/NF‐κB signalling pathway and an NLR‐C4 inflammasome activation. Y. Guo, et al. Clin Exp Immunol. 2018 Jul;193(1):113-129. PMC6038002, F10
Candidate Homo sapiens genes, from OCR of the figure and alias matching: TLR4, NLRC4, TNF, TRIM3

Caption: Scheme of the involvement of T cell immunoglobulin domain and mucin domain‐containing molecule‐3 (Tim‐3) in kidney ischaemia–reperfusion injury through Toll‐like receptor (TLR)‐4/nuclear factor kappa B (NF‐κB)/Nod‐like receptor (NLR) family CARD domain‐containing protein 4 (NLR‐C4) inflammasome pathways.
